EC 1.14.11.61: feruloyl-CoA 6-hydroxylase

Class: Oxidoreductases (EC 1.-.-.-) > Acting on paired donors, with incorporation or reduction of molecular oxygen. The oxygen incorporated need not be derived from O2 (EC 1.14.-.-) > With 2-oxoglutarate as one donor, and incorporation of one atom each of oxygen into both donors (EC 1.14.11.-)
Reaction catalysed:
- (E)-feruloyl-CoA + 2-oxoglutarate + O2 = (E)-6-hydroxyferuloyl-CoA + succinate + CO2
Rhea reactions: (E)-feruloyl-CoA + 2-oxoglutarate + O2 = (E)-6-hydroxyferuloyl-CoA + succinate + CO2 (RHEA:57856)
Comments:
- Requires iron(II) and ascorbate.
- The product spontaneously undergoes trans-cis isomerization and lactonization to form scopoletin, liberating CoA in the process.
- The enzymes from the plants Ruta graveolens and Ipomoea batatas also act on trans-4-coumaroyl-CoA. cf. EC 1.14.11.62.
Cofactors recorded on its proteins: L-ascorbate (11), Fe(2+) (11)
Pathways recorded on its proteins:
- Phenylpropanoid metabolism (10)

Swiss-Prot proteins (11 in 3 organisms):
- Arabidopsis thaliana (Mouse-ear cress): F6'H1 (Q9LHN8), F6'H2 (Q9C899)
- Ipomoea batatas (Sweet potato) (Convolvulus batatas): F6H1-1 (G9M9M0), F6H1-2 (G9M9M1), F6H1-3 (G9M9M2), F6H2-1-1 (G9M9M4), F6H2-2-1 (G9M9M3), F6H2-1-8 (G9M9M5)
- Ruta graveolens (Common rue): DIOX1 (A0A023GS28), DIOX2 (A0A023GS29), DIOX4 (W5QJZ5)
